A mathematical model


Rules and equations
- d(V)/dt = 100
- d(C_1)/dt = k_21 * C_2 + k_61 * C_6 - (k_12 + k_16) * C_1
- d(C_2)/dt = k_12 * C_1 + k_32 * C_3 + k_52 * C_5 - (k_21 + k_23 + k_25) * C_2
- d(C_3)/dt = k_23 * C_2 + k_43 * C_4 - (k_32 + k_34) * C_3
- d(C_4)/dt = k_34 * C_3 + k_54 * C_5 - (k_45 + k_43) * C_4
- d(C_5)/dt = k_45 * C_4 + k_65 * C_6 + k_25 * C_2 - (k_54 + k_52 + k_56) * C_5
- d(C_6_temp)/dt = k_16 * C_1 + k_56 * C_5 - (k_61 + k_65) * C_6_temp
- alpha_p = 1 - delta - alpha_pp
- C_T = 1 * N_C / N_Avo
- mu = F * V / (R * T)
- ks_12 = k0_12 * exp((-n) * alpha_p * mu / 2)
- k_12 = ks_12 * Na_o^n
- k_21 = k0_21 * exp(n * z_Na * alpha_p * mu / 2)
- k_23 = k0_23 * glucose_o
- k_32 = k0_32
- k_34 = k0_34 * exp((-(z_c + n)) * delta * mu / 2)
- k_43 = k0_43 * exp((z_c + n) * delta * mu / 2)
- k_45 = k0_45
- k_25 = k0_25 * exp((-(z_c + n)) * delta * mu / 2)
- k_52_temp = k0_52 * exp((z_c + n) * delta * mu / 2)
- k_56 = k0_56 * exp((-n) * z_Na * alpha_pp * mu / 2)
- k_65 = k0_65 * Na_i^n * exp(n * z_Na * alpha_pp * mu / 2)
- k_61 = k0_61 * exp(z_c * delta * mu / 2)
- k_16 = k0_16 * exp((-z_c) * delta * mu / 2)
- k_52 = k0_12 * k_25 * k0_56 * k0_61 / (k0_21 * k0_16 * k0_65)
- k0_54_temp = k0_23 * k_34 * k_45 * k_52 / (k_43 * k_32 * k_25)
- k_54 = k0_54_temp * glucose_i
- C_6 = C_T - (C_1 + C_2 + C_3 + C_4 + C_5)
- C1_sum = k_21 * k_32 * k_43 * k_54 * k_65 + k_21 * k_34 * k_45 * k_52 * k_65 + k_21 * k_32 * k_45 * k_52 * k_65 + k_21 * k_32 * k_43 * k_52 * k_65 + k_25 * k_34 * k_45 * k_56 * k_61 + k_23 * k_34 * k_45 * k_56 * k_61 + k_21 * k_34 * k_45 * k_56 * k_61 + k_25 * k_32 * k_45 * k_56 * k_61 + k_21 * k_32 * k_45 * k_56 * k_61 + k_25 * k_32 * k_43 * k_56 * k_61 + k_21 * k_32 * k_43 * k_56 * k_61 + k_21 * k_32 * k_43 * k_54 * k_61 + k_21 * k_34 * k_45 * k_52 * k_61 + k_21 * k_32 * k_45 * k_52 * k_61 + k_21 * k_32 * k_43 * k_52 * k_61
- C2_sum = k_16 * k_32 * k_43 * k_54 * k_65 + k_12 * k_32 * k_43 * k_54 * k_65 + k_16 * k_34 * k_45 * k_52 * k_65 + k_12 * k_34 * k_45 * k_52 * k_65 + k_16 * k_32 * k_45 * k_52 * k_65 + k_12 * k_32 * k_45 * k_52 * k_65 + k_16 * k_32 * k_43 * k_52 * k_65 + k_12 * k_32 * k_43 * k_52 * k_65 + k_12 * k_34 * k_45 * k_56 * k_61 + k_12 * k_32 * k_45 * k_56 * k_61 + k_12 * k_32 * k_43 * k_56 * k_61 + k_12 * k_32 * k_43 * k_54 * k_61 + k_12 * k_34 * k_45 * k_52 * k_61 + k_12 * k_32 * k_45 * k_52 * k_61 + k_12 * k_32 * k_43 * k_52 * k_61
- C3_sum = k_16 * k_25 * k_43 * k_54 * k_65 + k_12 * k_25 * k_43 * k_54 * k_65 + k_16 * k_23 * k_43 * k_54 * k_65 + k_12 * k_23 * k_43 * k_54 * k_65 + k_16 * k_21 * k_43 * k_54 * k_65 + k_16 * k_23 * k_45 * k_52 * k_65 + k_12 * k_23 * k_45 * k_52 * k_65 + k_16 * k_23 * k_43 * k_52 * k_65 + k_12 * k_23 * k_43 * k_52 * k_65 + k_12 * k_23 * k_45 * k_56 * k_61 + k_12 * k_23 * k_43 * k_56 * k_61 + k_12 * k_25 * k_43 * k_54 * k_61 + k_12 * k_23 * k_43 * k_54 * k_61 + k_12 * k_23 * k_45 * k_52 * k_61 + k_12 * k_23 * k_43 * k_52 * k_61
- C4_sum = k_16 * k_25 * k_34 * k_54 * k_65 + k_12 * k_25 * k_34 * k_54 * k_65 + k_16 * k_23 * k_34 * k_54 * k_65 + k_12 * k_23 * k_34 * k_54 * k_65 + k_16 * k_21 * k_34 * k_54 * k_65 + k_16 * k_25 * k_32 * k_54 * k_65 + k_12 * k_25 * k_32 * k_54 * k_65 + k_16 * k_21 * k_32 * k_54 * k_65 + k_16 * k_23 * k_34 * k_52 * k_65 + k_12 * k_23 * k_34 * k_52 * k_65 + k_12 * k_23 * k_34 * k_56 * k_61 + k_12 * k_25 * k_34 * k_54 * k_61 + k_12 * k_23 * k_34 * k_54 * k_61 + k_12 * k_25 * k_32 * k_54 * k_61 + k_12 * k_23 * k_34 * k_52 * k_61
- C5_sum = k_16 * k_25 * k_34 * k_45 * k_65 + k_12 * k_25 * k_34 * k_45 * k_65 + k_16 * k_23 * k_34 * k_45 * k_65 + k_12 * k_23 * k_34 * k_45 * k_65 + k_16 * k_21 * k_34 * k_45 * k_65 + k_16 * k_25 * k_32 * k_45 * k_65 + k_12 * k_25 * k_32 * k_45 * k_65 + k_16 * k_21 * k_32 * k_45 * k_65 + k_16 * k_25 * k_32 * k_43 * k_65 + k_12 * k_25 * k_32 * k_43 * k_65 + k_16 * k_21 * k_32 * k_43 * k_65 + k_12 * k_25 * k_34 * k_45 * k_61 + k_12 * k_23 * k_34 * k_45 * k_61 + k_12 * k_25 * k_32 * k_45 * k_61 + k_12 * k_25 * k_32 * k_43 * k_61
- C6_sum = k_16 * k_25 * k_34 * k_45 * k_56 + k_12 * k_25 * k_34 * k_45 * k_56 + k_16 * k_23 * k_34 * k_45 * k_56 + k_12 * k_23 * k_34 * k_45 * k_56 + k_16 * k_21 * k_34 * k_45 * k_56 + k_16 * k_25 * k_32 * k_45 * k_56 + k_12 * k_25 * k_32 * k_45 * k_56 + k_16 * k_21 * k_32 * k_45 * k_56 + k_16 * k_25 * k_32 * k_43 * k_56 + k_12 * k_25 * k_32 * k_43 * k_56 + k_16 * k_21 * k_32 * k_43 * k_56 + k_16 * k_21 * k_32 * k_43 * k_54 + k_16 * k_21 * k_34 * k_45 * k_52 + k_16 * k_21 * k_32 * k_45 * k_52 + k_16 * k_21 * k_32 * k_43 * k_52
- C_sum = C1_sum + C2_sum + C3_sum + C4_sum + C5_sum + C6_sum
- C1 = C_T * C1_sum / C_sum
- C2 = C_T * C2_sum / C_sum
- C3 = C_T * C3_sum / C_sum
- C4 = C_T * C4_sum / C_sum
- C5 = C_T * C5_sum / C_sum
- C6 = C_T * C6_sum / C_sum
- I_NaGl_pSS = (-F) * (n * z_Na * alpha_p * (k_12 * C_1 - k_21 * C_2) + z_c * delta * (k_16 * C_1 - k_61 * C_6) + n * z_Na * alpha_pp * (k_56 * C_5 - k_65 * C_6))
- I_NaGl_SS = (-F) * (z_c * (k_16 * C1 - k_61 * C6) + (z_c + z_Na * n) * (k_25 * C2 - k_52 * C5) + (z_c + z_Na * n) * (k_34 * C3 - k_43 * C4))
- J_Na = k_25 * C2 - k_52 * C5 + k_34 * C3 - k_43 * C4
- lambda = ks_12 * k0_23 * k_43 * k_54 * k_65 + ks_12 * k0_23 * k_34 * k_54 * k_65 + ks_12 * k0_23 * k_45 * k_52 * k_65 + ks_12 * k0_23 * k_43 * k_52 * k_65 + ks_12 * k0_23 * k_34 * k_52 * k_65 + ks_12 * k0_23 * k_34 * k_45 * k_65 + ks_12 * k0_23 * k_45 * k_56 * k_61 + ks_12 * k0_23 * k_43 * k_56 * k_61 + ks_12 * k0_23 * k_34 * k_56 * k_61 + ks_12 * k0_23 * k_43 * k_54 * k_61 + ks_12 * k0_23 * k_34 * k_54 * k_61 + ks_12 * k0_23 * k_45 * k_52 * k_61 + ks_12 * k0_23 * k_43 * k_52 * k_61 + ks_12 * k0_23 * k_34 * k_52 * k_61 + ks_12 * k0_23 * k_34 * k_45 * k_61 + ks_12 * k0_23 * k_34 * k_45 * k_56
- chi = 1 / lambda * (ks_12 * k_32 * k_43 * k_54 * k_65 + ks_12 * k_25 * k_43 * k_54 * k_65 + ks_12 * k_25 * k_34 * k_54 * k_65 + ks_12 * k_25 * k_32 * k_54 * k_65 + ks_12 * k_34 * k_45 * k_52 * k_65 + ks_12 * k_32 * k_45 * k_52 * k_65 + ks_12 * k_32 * k_43 * k_52 * k_65 + ks_12 * k_25 * k_34 * k_45 * k_65 + ks_12 * k_25 * k_32 * k_45 * k_65 + ks_12 * k_25 * k_32 * k_43 * k_65 + ks_12 * k_34 * k_45 * k_56 * k_61 + ks_12 * k_32 * k_45 * k_56 * k_61 + ks_12 * k_32 * k_43 * k_56 * k_61 + ks_12 * k_32 * k_43 * k_54 * k_61 + ks_12 * k_25 * k_43 * k_54 * k_61 + ks_12 * k_25 * k_34 * k_54 * k_61 + ks_12 * k_25 * k_32 * k_54 * k_61 + ks_12 * k_34 * k_45 * k_52 * k_61 + ks_12 * k_32 * k_45 * k_52 * k_61 + ks_12 * k_32 * k_43 * k_52 * k_61 + ks_12 * k_25 * k_34 * k_45 * k_61 + ks_12 * k_25 * k_32 * k_45 * k_61 + ks_12 * k_25 * k_32 * k_43 * k_61 + ks_12 * k_25 * k_34 * k_45 * k_56 + ks_12 * k_25 * k_32 * k_45 * k_56 + ks_12 * k_25 * k_32 * k_43 * k_56)
- beta = 1 / lambda * (k0_23 * k_16 * k_43 * k_54 * k_65 + k0_23 * k_16 * k_34 * k_54 * k_65 + k0_23 * k_16 * k_45 * k_52 * k_65 + k0_23 * k_16 * k_43 * k_52 * k_65 + k0_23 * k_16 * k_34 * k_52 * k_65 + k0_23 * k_16 * k_34 * k_45 * k_65 + k0_23 * k_34 * k_45 * k_56 * k_61 + k0_23 * k_16 * k_34 * k_45 * k_56)
- alpha = 1 / lambda * (k_21 * k_32 * k_43 * k_54 * k_65 + k_16 * k_32 * k_43 * k_54 * k_65 + k_16 * k_25 * k_43 * k_54 * k_65 + k_16 * k_21 * k_43 * k_54 * k_65 + k_16 * k_25 * k_34 * k_54 * k_65 + k_16 * k_21 * k_34 * k_54 * k_65 + k_16 * k_25 * k_32 * k_54 * k_65 + k_16 * k_21 * k_32 * k_54 * k_65 + k_21 * k_34 * k_45 * k_52 * k_65 + k_16 * k_34 * k_45 * k_52 * k_65 + k_21 * k_32 * k_45 * k_52 * k_65 + k_16 * k_32 * k_45 * k_52 * k_65 + k_21 * k_32 * k_43 * k_52 * k_65 + k_16 * k_32 * k_43 * k_52 * k_65 + k_16 * k_25 * k_34 * k_45 * k_65 + k_16 * k_21 * k_34 * k_45 * k_65 + k_16 * k_25 * k_32 * k_45 * k_65 + k_16 * k_21 * k_32 * k_45 * k_65 + k_16 * k_25 * k_32 * k_43 * k_65 + k_16 * k_21 * k_32 * k_43 * k_65 + k_25 * k_34 * k_45 * k_56 * k_61 + k_21 * k_34 * k_45 * k_56 * k_61 + k_25 * k_32 * k_45 * k_56 * k_61 + k_21 * k_32 * k_45 * k_56 * k_61 + k_25 * k_32 * k_43 * k_56 * k_61 + k_21 * k_32 * k_43 * k_56 * k_61 + k_21 * k_32 * k_43 * k_54 * k_61 + k_21 * k_34 * k_45 * k_52 * k_61 + k_21 * k_32 * k_45 * k_52 * k_61 + k_21 * k_32 * k_43 * k_52 * k_61 + k_16 * k_25 * k_34 * k_45 * k_56 + k_16 * k_21 * k_34 * k_45 * k_56 + k_16 * k_25 * k_32 * k_45 * k_56 + k_16 * k_21 * k_32 * k_45 * k_56 + k_16 * k_25 * k_32 * k_43 * k_56 + k_16 * k_21 * k_32 * k_43 * k_56 + k_16 * k_21 * k_32 * k_43 * k_54 + k_16 * k_21 * k_34 * k_45 * k_52 + k_16 * k_21 * k_32 * k_45 * k_52 + k_16 * k_21 * k_32 * k_43 * k_52)
- gamma = 1 / lambda * (k_16 * k_21 * k_32 * k_43 * k_54 * k_65 + k_16 * k_21 * k_34 * k_45 * k_52 * k_65 + k_16 * k_21 * k_32 * k_45 * k_52 * k_65 + k_16 * k_21 * k_32 * k_43 * k_52 * k_65)
- phi = 1 / lambda * ((-ks_12) * k_25 * k_34 * k_45 * k_56 * k_61 - ks_12 * k_25 * k_32 * k_45 * k_56 * k_61 - ks_12 * k_25 * k_32 * k_43 * k_56 * k_61)
- epsilon = 1 / lambda * (-ks_12) * k0_23 * k_34 * k_45 * k_56 * k_61
- Imax_gluc = 2 * F * C_T * epsilon * Na_o / (beta + Na_o)
- Imax_Na = 2 * F * C_T * (phi + epsilon * glucose_o) / (chi + glucose_o)
- Khalf_gluc = (alpha + chi * Na_o) / (beta + Na_o)
- Khalf_Na = (alpha + beta * glucose_o) / (chi + glucose_o)

Parameters
k0_12 = 20000; k0_21 = 400; k0_23 = 10000; k0_32 = 20; k0_34 = 50; k0_43 = 50; k0_45 = 800; k0_54 = 6.7e+06; k0_25 = 0.01; k0_52 = 0.17; k0_56 = 48; k0_65 = 50
k0_61 = 35; k0_16 = 100; delta = 0.7; alpha_pp = 0; N_C = 8.4e+10; N_Avo = 6.022e+23; area = 1e+06; n = 1; z_c = -1; z_Na = 1; F = 96485.3; R = 8.314
T = 310; V = -0.15; Na_i = 0.01; Na_o = 0.1; glucose_i = 0; glucose_o = 0.001; C_1 = 3.923e-09; C_2 = 1.016e-07; C_3 = 1.515e-08; C_4 = 8.912e-10; C_5 = 1.485e-08; C_6_temp = 3.06798e-09

This is Mackenzie1996_NaGlucoseCotransporter_Kidney (BioModels MODEL1006230076).

Publication: PMID 8955098

This a model from the article:
Biophysical characteristics of the pig kidney Na+/glucose cotransporter SGLT2 reveal a common mechanism for SGLT1 and SGLT2.
Mackenzie B, Loo DD, Panayotova-Heiermann M, Wright EM. J Biol Chem 1996 Dec 20;271(51):32678-83 8955098 ,
Abstract:
The Na+-dependent, low affinity glucose transporter SGLT2 cloned from pig kidney is 76% identical (at the amino acid level) to its high affinity homologue SGLT1. Using two-microelectrode voltage clamp, we have characterized the presteady-state and steady-state kinetics of SGLT2 expressed in Xenopus oocytes. The kinetic properties of the steady-state sugar-evoked currents as a function of external Na+ and alpha-methyl-D-glucopyranoside (alphaMG) concentrations were consistent with an ordered, simultaneous transport model in which Na+ binds first. Na+ binding was voltage-dependent and saturated with hyperpolarizing voltages. Phlorizin was a potent inhibitor of the sugar-evoked currents (KiPz approximately 10 microM) and blocked an inward Na+ current in the absence of sugar. SGLT2 exhibited Na+-dependent presteady-state currents with time constants 3-7 ms. Charge movements were described by Boltzmann relations with apparent valence approximately 1 and maximal charge transfer approximately 11 nC, and were reduced by the addition of sugar or phlorizin. The differences between SGLT1 and SGLT2 were that (i) the apparent affinity constant (K0.5) for alphaMG (approximately 3 mM) was an order of magnitude higher for SGLT2; (ii) SGLT2 excluded galactose, suggesting discrete sugar binding; (iii) K0.5 for Na+ was lower in SGLT2; and (iv) the Hill coefficient for Na+ was 1 for SGLT2 but 2 for SGLT1. Simulations of the six-state kinetic model previously proposed for SGLT1 indicated that many of the kinetic properties observed in SGLT2 are expected by simply reducing the Na+/glucose coupling from 2 to 1.
This model was taken from the CellML repository and automatically converted to SBML.
The original model was: Mackenzie B, Loo DD, Panayotova-Heiermann M, Wright EM. () - version=1.0
The original CellML model was created by:
Jonna Terkildsen
The University of Auckland